Organism: Hydrogenobaculum sp. (strain Y04AAS1)

Sub-pathway: AMP from ADP
Step 1 of 1: Adenylate kinase, gene adk (HY04AAS1_0286), UniProt B4U765, EC 2.7.4.3
  AMP + ATP = 2 ADP [RHEA:12973]
  Location: Cytoplasm
  Evidence for the pathway: by sequence model

Pathway: AMP biosynthesis via salvage pathway (purine metabolism) in Hydrogenobaculum sp. (strain Y04AAS1).
